a 3beta-hydroxysteroid + a triacylglycerol = a 3beta-hydroxysteroid ester + a 1,2-diacylglycerol
Rhea reaction RHEA:78195

Left side:
- a 3beta-hydroxysteroid [3β-hydroxy steroid]: CHEBI:36836; formula C19H31OR, charge 0; SMILES *C1CCC2C3CCC4C[C@@H](O)CCC4(C)C3CCC12C
- a triacylglycerol [triglyceride]: CHEBI:17855; formula C6H5O6R3, charge 0; SMILES [1*]C(=O)OCC(COC([3*])=O)OC([2*])=O
Right side:
- a 3beta-hydroxysteroid ester [3β-hydroxysterol ester]: CHEBI:13610; formula C20H30O2R2, charge 0; SMILES *C(=O)O[C@H]1CCC2(C)C(CCC3C4CCC(*)C4(C)CCC32)C1
- a 1,2-diacylglycerol [1,2-diglyceride]: CHEBI:49172; formula C5H6O5R2, charge 0; SMILES [1*]C(=O)OCC(CO)OC([2*])=O
Reaction SMILES (left to right): *C1CCC2C3CCC4C[C@@H](O)CCC4(C)C3CCC12C.[1*]C(=O)OCC(COC([3*])=O)OC([2*])=O>>*C(=O)O[C@H]1CCC2(C)C(CCC3C4CCC(*)C4(C)CCC32)C1.[1*]C(=O)OCC(CO)OC([2*])=O
Status: preliminary, chemically balanced.
Gene Ontology function: GO:0047197 triglyceride-sterol O-acyltransferase activity
Specific form of: a 3beta-hydroxysteroid + a triacylglycerol = a 3beta-hydroxysteroid ester + a diacylglycerol (RHEA:16897)
